MNXR201263: reaction in the MetaNetX namespace

Reaction: 7beta-hydroxypregnenolone (MNXM1374879) + NADP(+) (MNXM5) = 7-oxopregnenolone (MNXM1374880) + H(+) (MNXM1) + NADPH (MNXM738702)
Mass and charge balanced.

The same reaction in each source database:
- Rhea 69436: 7-oxopregnenolone + NADPH + H(+) = 7beta-hydroxypregnenolone + NADP(+)
